Ube3a (Ubiquitin protein ligase E3A)
Drosophila melanogaster, UbiBrowser, known E3 ligase substrates

E3 family: Other

Substrates (2):
- Atpalpha (Na pump alpha subunit): Here we expand on previous work showing that the Na+/K+ pump ATPalpha is a direct ubiquitin ligase substrate of Dube3a; PMID 28888970
- rngo (rings lost): PMID 31130875
